MNXR180177: rxn965_p

Reaction: (6'R)-beta,epsilon-carotene (MNXM731660) + H2O (WATER) = alpha-cryptoxanthin (MNXM735277)
Not balanced or not checked.
Compounds:
- (6'R)-beta,epsilon-carotene (MNXM731660; chebi:35147), C40H56, charge 0, SMILES CC1=CCCC(C)(C)[C@H]1/C=C/C(C)=C/C=C/C(C)=C/C=C/C=C(C)/C=C/C=C(C)/C=C/C1=C(C)CCCC1(C)C
- H2O (WATER; mnx:WATER), H2O, charge 0, SMILES [H]O[H]
- alpha-cryptoxanthin (MNXM735277; metacycM:CPD-7421), C40H56O, charge 0, SMILES CC1=C[C@@H](O)CC(C)(C)C1/C=C/C(C)=C/C=C/C(C)=C/C=C/C=C(C)/C=C/C=C(C)/C=C/C1=C(C)CCCC1(C)C

The same reaction in each source database:
- ModelSEED rxn32506 (rxn965_p): H2O + alpha-Carotene = 2 H+ + alpha-Cryptoxanthin
